MNXR178859: TRANS-RXNAVI-26524.ce.brachyexp.CPD-11607_CPD-11607

Reaction: PMF (MNXM01) [side 1] + beta-D-galactosyl-(1->4)-L-rhamnose (MNXM5070) [side 1] = PMF (MNXM01) [side 2] + beta-D-galactosyl-(1->4)-L-rhamnose (MNXM5070) [side 2]
Mass and charge balanced. Transport between compartments.
Compounds:
- PMF (MNXM01; mnx:PMF), H, charge 1, SMILES [H+]
- beta-D-galactosyl-(1->4)-L-rhamnose (MNXM5070; metacycM:CPD-11607), C12H22O10, charge 0, SMILES C[C@@H]1O[C@@H](O)[C@H](O)[C@H](O)[C@H]1O[C@@H]1O[C@H](CO)[C@H](O)[C@H](O)[C@H]1O

The same reaction in each source database:
- ModelSEED rxn29572 (TRANS-RXNAVI-26524.ce.brachyexp.CPD-11607_CPD-11607): H+ [outside] + beta-D-Galactosyl-(1->4)-L-rhamnose [outside] = H+ [inside] + beta-D-Galactosyl-(1->4)-L-rhamnose [inside]
